Organism: Desulfovibrio desulfuricans G20
Source: RegPrecise 3
Regulator type: RNA regulatory element
Size: 8 genes in 3 operons
Method: comparative genomics reconstruction; positions are relative to the first gene's start codon

Regulated operons:
- cbiK-btuC-btuD-btuF-cbiL. Element: TAACCCGAATCGATT... at -103 (score 99.2). Genes: cbiK (Dde_3103): Sirohydrochlorin cobaltochelatase CbiK (EC 4.99.1.3); btuC (Dde_3104): Vitamin B12 ABC transporter, permease component BtuC; btuD (Dde_3105): Vitamin B12 ABC transporter, ATPase component BtuD; btuF (Dde_3106): Vitamin B12 ABC transporter, B12-binding component BtuF; cbiL (Dde_3107): Cobalt-precorrin-2 C20-methyltransferase (EC 2.1.1.130).
- metE. Element: TTGAATATTGATGAA... at -297 (score 79.2). Genes: metE (Dde_2328): 5-methyltetrahydropteroyltriglutamate--homocysteine methyltransferase (EC 2.1.1.14).
- nrdD-Dde_3015. Element: AACCGGTGTAATTCC... at -265 (score 15.7). Genes: nrdD (Dde_3016): Ribonucleotide reductase of class III (anaerobic), large subunit (EC 1.17.4.2); Dde_3015: Hypothetical protein.

Regulon: Cobalamin regulon
Biological process: Cobalamin biosynthesis
Effector: Adenosylcobalamin
Regulator family: RF00174
Regulog: Cobalamin - Desulfovibrionales
